# Transfer of a L-cysteine S-thiosulfo group: reactions of human microbiome metabolites

Source: MiMeDB, the Microbial Metabolites Database

## Reactions (main precursor => main product)
Thiosulfate => Hydrogen Ion; enzyme: L-cysteine S-thiosulfotransferase subunit SoxA; found in 10 microbes, among them Hydrogenobacter thermophilus, Starkeya novella, Paracoccus pantotrophus, Hydrogenophilus thermoluteolus, Allochromatium vinosum, Chlorobium tepidum, Chlorobaculum thiosulfatiphilum; source RHEA
L-Cysteine => Hydrogen Ion; enzyme: L-cysteine S-thiosulfotransferase subunit SoxA; found in 10 microbes, among them Hydrogenobacter thermophilus, Starkeya novella, Paracoccus pantotrophus, Hydrogenophilus thermoluteolus, Allochromatium vinosum, Chlorobium tepidum, Chlorobaculum thiosulfatiphilum; source RHEA